Npy (MGI:MGI:97374)
Organism: Mus musculus
Type: Gene Ontology causal activity model

Annotated activities:
- Npy has G protein-coupled receptor binding [direct assay: PMID 10698177]
- Npy acts causally upstream of or within regulation of blood pressure [direct assay: PMID 9623984]
Other statements:
- Npy (located in cytoplasm) [direct assay: PMID 24582971]